OVCH1-AS1 (Homo sapiens): relations recorded in Comparative Toxicogenomics Database

OVCH1-AS1 is affected by Aflatoxin B2 alpha [PMID 30157460].